Type: protein
Organism: Homo sapiens

Targets:
- [this protein] is a component of Brain-specific SWI/SNF SMARCA2 variant (complex). PMID 11790558
- [this protein] is a component of Brain-specific SWI/SNF SMARCA4 variant (complex). PMID 11790558
- [this protein] is a component of Muscle cell-specific SWI/SNF SMARCA4 variant (complex). PMID 11073988
- [this protein] is a component of SWI/SNF [this protein] varian (complex). PMID 30397315

Regulator: ACTL6B
Identifier: O94805
Protein name: Actin-like protein 6B